Caption: This cell signaling pathway is important for the cellular response to a variety of growth and differentiation factors. Aberration of this pathway in ovarian SBTs and low-grade serous carcinomas is mainly due to activating mutations of KRAS and BRAF, which result in constitutive activation of MAPK-mediated signaling in these tumors. Activated MAPK signaling alters expression of downstream target genes, including up-regulation of cyclin D1. Several MEK small compound inhibitors such as CI-1040 have been generated. These inhibitors effectively suppress MAPK activation and hold promise for treatment of patients with advanced stage low-grade serous carcinomas.
Paper: OVARIAN CANCER. Kathleen R. Cho, et al. Annu Rev Pathol. ;4:287-313. PMC2679364, F2
Pathway figure: OVARIAN CANCER
